EC 5.3.1.1: triose-phosphate isomerase (BRENDA) (part 8 of 10)
Reaction: D-glyceraldehyde 3-phosphate = glycerone phosphate

Protein in Tenebrio molitor: tpi (Q8MPF2) [Knobeloch 2010, Wierenga 2010]
Natural substrates and products in Tenebrio molitor: D-Glyceraldehyde 3-phosphate -> Glycerone phosphate [Knobeloch 2010]
Substrates and products in Tenebrio molitor: D-glyceraldehyde 3-phosphate <=> dihydroxyacetone phosphate [Wierenga 2010]
Inhibitors (-) in Tenebrio molitor: glycerol 1-phosphate [Knobeloch 2010]; bromohydroxyacetone phosphate (suicide inhibitor) [Wierenga 2010]; DL-glycidol phosphate (suicide inhibitor) [Wierenga 2010]
Ki in Tenebrio molitor: 1.8 mM for glycerol 1-phosphate [Knobeloch 2010]
KM in Tenebrio molitor: 0.84 mM for D-glyceraldehyde 3-phosphate (pH 7.0, 25°C) [Knobeloch 2010]
kcat in Tenebrio molitor: 4300 s-1 for D-glyceraldehyde 3-phosphate (pH 7.0, 25°C) [Knobeloch 2010]
kcat/KM in Tenebrio molitor: 5119 mM-1 s-1 for D-glyceraldehyde 3-phosphate (pH 7.0, 25°C) [Knobeloch 2010]
Function in Tenebrio molitor: metabolism (triosephosphate isomerase is a ubiquitously distributed enzyme of the glycolysis pathway) [Knobeloch 2010]
Localisation in Tenebrio molitor: cytosol [Wierenga 2010]
Subunits in Tenebrio molitor: dimer (gel filtration and SDS-PAGE, crystal structure, overview) [Knobeloch 2010]; structure analysis and loop interactions of TIM, overview [Knobeloch 2010]; dimer (X-ray crystallography, only the TIM dimer is fully active) [Wierenga 2010]
pH optimum in Tenebrio molitor: 6.8-8.7 [Knobeloch 2010]; 8 (optimum is near pH 8.0) [Wierenga 2010]
Temperature optimum in Tenebrio molitor: 25 °C (assay at) [Knobeloch 2010]
Crystal structure in Tenebrio molitor: purified recombinant C-terminally His6-tagged enzyme, sitting drop vapour diffusion method, room temperature, 0.003 ml of 18 mg/ml protein in 10 mM MES buffer, pH 6.5, and 15 mM NaCl, is mixed with 0.003 ml of reservoir solution containing 18% PEG MME 2000 as precipitant, X-ray diffraction structure determination and analysis at 2.0 A resolution [Knobeloch 2010]
Cloning in Tenebrio molitor: DNA and amino acid sequence determination and analysis, phylogenetic analysis, expression of C-terminally His6-tagged TIM in Escherichia coli cytoplasm in a natively folded, enzymatically active form [Knobeloch 2010]
Purification in Tenebrio molitor: recombinant C-terminally His6-tagged TIM from Escherichia coli by metal affinity chromatography [Knobeloch 2010]
Names used in Tenebrio molitor: TIM [Knobeloch 2010, Wierenga 2010]; Triosephosphate isomerase [Knobeloch 2010, Wierenga 2010]

Protein in Leishmania donovani: Q0ZAG6 [Kumar 2011]; studied in [Kumar 2012]
Natural substrates and products in Leishmania donovani: D-glyceraldehyde 3-phosphate -> dihydroxyacetone phosphate [Kumar 2012]
Substrates and products in Leishmania donovani: D-glyceraldehyde 3-phosphate -> dihydroxyacetone phosphate [Kumar 2011]
Inhibitors (-) in Leishmania donovani: methylmethane thiosulfonate (induces 75% enzyme inactivation within 15 min at 0.25 mM concentration) [Kumar 2012]
KM in Leishmania donovani: 0.328 mM for D-glyceraldehyde 3-phosphate (in 50 mM Tris, pH 7.6, at 25°C) [Kumar 2012]
Specific activity in Leishmania donovani: 1.01 µmol/min/mg (total cell lysate, in 50 mM Tris, pH 7.6, at 25°C) [Kumar 2012]; 8.76 µmol/min/mg (after 8.7fold purification, in 50 mM Tris, pH 7.6, at 25°C) [Kumar 2012]
Subunits in Leishmania donovani: x * 27600, SDS-PAGE [Kumar 2011]; homodimer (2 * 27600, estimated from SDS-PAGE) [Kumar 2012]
Molecular weight in Leishmania donovani: 27600 Da (x * 27600, SDS-PAGE) [Kumar 2011]; 27600 Da (2 * 27600, estimated from SDS-PAGE) [Kumar 2012]; 54000 Da (gel filtration) [Kumar 2012]
pH optimum in Leishmania donovani: 7.2-9 [Kumar 2012]
pH range in Leishmania donovani: 7-10 (the recombinant protein shows more than 90% activity over the pH range 7.2-9.0 and less than 70% activity below pH 7.0 or pH above pH 10.0) [Kumar 2012]
Thermal stability in Leishmania donovani: 25-60 °C (the recombinant enzyme is stable at 25°C for 30 min. The recombinant enzyme retains 92.7%, 40% and 13% activity when preincubated at 37°C, 42°C and 60°C for 30 min, respectively) [Kumar 2012]
Stability in Leishmania donovani: bovine serum albunin assists in the refolding and regain of TIM enzyme activity by providing framework for structure formation [Kumar 2011]
Cloning in Leishmania donovani: in expression vector pET-23(a) with C-terminal His6 tag fused in frame, expressed in Escherichia coli BL21(DE3) cells [Kumar 2011]; expressed in Escherichia coli BL21(DE3) cells [Kumar 2012]
Purification in Leishmania donovani: Ni-NTA column chromatography [Kumar 2011]; Ni-NTA column chromatography, Q-Sepharose column chromatography and Sephadex G-100 gel filtration [Kumar 2012]
Names used in Leishmania donovani: TIM [Kumar 2011, Kumar 2012]; Triosephosphate isomerase [Kumar 2011, Kumar 2012]

Protein in Thermotoga maritima: studied in [Alvarez 1999]; pgk/tpi (P36204) [Maes 1999, Sleutel 2008]; pgk/tpi (P36204) (bifunctional enzyme, phosphoglycerate kinase/triosephosphate isomerase) [Wierenga 2010]
Substrates and products in Thermotoga maritima: D-glyceraldehyde 3-phosphate <=> dihydroxyacetone phosphate [Wierenga 2010]
Inhibitors (-) in Thermotoga maritima: bromohydroxyacetone phosphate (suicide inhibitor) [Wierenga 2010]; DL-glycidol phosphate (suicide inhibitor) [Wierenga 2010]
Localisation in Thermotoga maritima: cytosol [Wierenga 2010]
Variants in Thermotoga maritima: H12N/K13G (mutant enzyme shows increases thermal stability compared to wild-type enzyme. Half-life of 11.5 min at 96°C compared to 94°C of the wild-type enzyme) [Alvarez 1999]
Subunits in Thermotoga maritima: tetramer (assembled as a dimer of dimers) [Maes 1999]; dimer (X-ray crystallography, only the TIM dimer is fully active) [Wierenga 2010]
pH optimum in Thermotoga maritima: 8 (optimum is near pH 8.0) [Wierenga 2010]
Thermal stability in Thermotoga maritima: 94 °C (half-life of wild-type recombinant enzyme is 11.5 min) [Alvarez 1999]; 96 °C (half-life of mutant enzyme H12N/K13G is 11.5 min) [Alvarez 1999]; crystal structure represents the most thermostable triosephosphate isomerase presently known in its 3D-structure [Maes 1999]
Crystal structure in Thermotoga maritima: hanging drop vapor diffusion method [Alvarez 1999]; hanging drop vapor diffusion method, crystal structure represents the most thermostable triosephosphate isomerase presently known in its 3D-structure [Maes 1999]; use of real time in situ atomic force microscopy to monitor the molecular processes that govern the crystallization of triosephosphate isomerase. Triosephosphate isomerase tetramers are the dominating growth units. The incorporation of growth units occurs through surface diffusion. Normal growth is dominated by the two-dimensional nucleation of triangular islands [Sleutel 2008]
Purification in Thermotoga maritima: wild-type and mutant enzyme H12N/K13G [Alvarez 1999]
Names used in Thermotoga maritima: TIM [Maes 1999, Wierenga 2010]; Triosephosphate isomerase [Wierenga 2010]

Protein in Pisum sativum: studied in [Tomlinson 1979, Anderson 2005]
Substrates and products in Pisum sativum: D-Glyceraldehyde 3-phosphate -> Glycerone phosphate [Tomlinson 1979]
Inhibitors (-) in Pisum sativum: 2-phosphoglycerate [Tomlinson 1979]; 3-phosphoglycerate [Tomlinson 1979]; 6-phosphogluconate (5 mM, 9% inhibition) [Tomlinson 1979]; ATP (5 mM, 39% inhibition) [Tomlinson 1979]; citrate (25 mM, 9% inhibition) [Tomlinson 1979]; fructose 1,6-diphosphate (5 mM, 69% inhibition) [Tomlinson 1979]; fructose 6-phosphate (5 mM, 44% inhibition) [Tomlinson 1979]; glucose 1-phosphate (5 mM, 10% inhibition) [Tomlinson 1979]; glucose 6-phosphate (5 mM, 25% inhibition) [Tomlinson 1979]; phosphoenolpyruvate [Tomlinson 1979]; succinate (5 mM, 9% inhibition) [Tomlinson 1979]
KM in Pisum sativum: 0.44 mM for D-glyceraldehyde 3-phosphate [Tomlinson 1979]; 0.88 mM for glycerone phosphate [Tomlinson 1979]
Localisation in Pisum sativum: chloroplast stroma (the enzymes glyceraldehyde-3-phosphate dehydrogenase, triose-phosphate isomerase and aldolase are located close to one another in the pea leaf chloroplast stroma. Aldolase is located close to sedoheptulose bisphosphatase) [Anderson 2005]
Source tissue in Pisum sativum: seed [Tomlinson 1979]; leaf [Anderson 2005]
pH optimum in Pisum sativum: 6.8-8.8 [Tomlinson 1979]

Protein in Chlamydomonas reinhardtii: TIM (Q5S7Y5) [Zaffagnini 2014]
Natural substrates and products in Chlamydomonas reinhardtii: D-Glyceraldehyde 3-phosphate <=> Glycerone phosphate [Zaffagnini 2014]
Inhibitors (-) in Chlamydomonas reinhardtii: H2O2 (the inhibition of the enzyme is negligible when incubated with 0.1 mM H2O2, whereas a 10% inhibition is observed with 1 mM H2O2) [Zaffagnini 2014]
KM in Chlamydomonas reinhardtii: 3.04 mM for D-glyceraldehyde 3-phosphate (in 100 mM triethanolamine (pH 7.4), at 25°C) [Zaffagnini 2014]
kcat in Chlamydomonas reinhardtii: 3372 s-1 for D-glyceraldehyde 3-phosphate (in 100 mM triethanolamine (pH 7.4), at 25°C) [Zaffagnini 2014]
Specific activity in Chlamydomonas reinhardtii: 7193 µmol/min/mg (in 100 mM triethanolamine (pH 7.4), at 25°C) [Zaffagnini 2014]
Function in Chlamydomonas reinhardtii: metabolism (the chloroplastic isoform participates in the Calvin-Benson cycle) [Zaffagnini 2014]
Localisation in Chlamydomonas reinhardtii: chloroplast [Zaffagnini 2014]
Subunits in Chlamydomonas reinhardtii: homodimer (2 * 28249, calculated from amino acid sequence) [Zaffagnini 2014]; homodimer (2 * 28266, MALDI-TOF mass spectrometry) [Zaffagnini 2014]
Molecular weight in Chlamydomonas reinhardtii: 28249 Da (2 * 28249, calculated from amino acid sequence) [Zaffagnini 2014]; 28266 Da (2 * 28266, MALDI-TOF mass spectrometry) [Zaffagnini 2014]; 58800 Da (gel filtration) [Zaffagnini 2014]
Oxidation stability in Chlamydomonas reinhardtii: the inhibition of the enzyme is negligible when incubated with 0.1 mM H2O2, whereas a 10% inhibition is observed with 1 mM H2O2 [Zaffagnini 2014]
Crystal structure in Chlamydomonas reinhardtii: sitting drop vapor diffusion method, using either 65% (v/v) 2-methyl-2,4-pentanediol 0.1 M HEPES, pH 7.5, or 6% (w/v) PEG 6000 0.1 M HEPES, pH 7.0, or 17.5% (w/v) PEG 3350, 0.1 M Bis-Tris, pH 5.5, or 15% (w/v) PEG 3350 0.1 M Bis-Tris, pH 5.0 [Zaffagnini 2014]
Cloning in Chlamydomonas reinhardtii: expressed in Escherichia coli BL21 cells [Zaffagnini 2014]
Purification in Chlamydomonas reinhardtii: Ni2+ HiTrap chelating resin column chromatography [Zaffagnini 2014]
Names used in Chlamydomonas reinhardtii: TpI [Zaffagnini 2014]; Triosephosphate isomerase [Zaffagnini 2014]

Protein in Escherichia coli: studied in [Kessler 1992, Kuntz 1992, Carza-Ramos 1996, Alvarez 1998]; tpiA (P0A858) [Wierenga 2010]
Substrates and products in Escherichia coli: D-Glyceraldehyde 3-phosphate -> Glycerone phosphate [Kessler 1992, Kuntz 1992, Carza-Ramos 1996, Alvarez 1998]; D-glyceraldehyde 3-phosphate <=> dihydroxyacetone phosphate [Wierenga 2010]
Inhibitors (-) in Escherichia coli: cyclo(Gly-Pro-Phe-Val-Phe-PSI[CS-NH]Phe) (no inhibition) [Kessler 1992]; cyclo[Trp-Phe-D-Pro-Phe-Phe-Lys(benzyloxycarbonyl)-] (no inhibition) [Kuntz 1992]; S-Phenyl-p-toluenethiosulfonate (no inhibition) [Carza-Ramos 1996]; 2-Phosphoglycolate [Alvarez 1998]; bromohydroxyacetone phosphate (suicide inhibitor) [Wierenga 2010]; DL-glycidol phosphate (suicide inhibitor) [Wierenga 2010]
Ki in Escherichia coli: 6 mM for 2-Phosphoglycolate [Alvarez 1998]
KM in Escherichia coli: 1.03 mM for D-glyceraldehyde 3-phosphate (pH 7.6, wild-type enzyme) [Alvarez 1998]
kcat in Escherichia coli: 9000 s-1 for D-glyceraldehyde 3-phosphate (pH 7.6, wild-type enzyme) [Alvarez 1998]
Localisation in Escherichia coli: cytosol [Wierenga 2010]
Subunits in Escherichia coli: dimer (X-ray crystallography, only the TIM dimer is fully active) [Wierenga 2010]
pH optimum in Escherichia coli: 8 (optimum is near pH 8.0) [Wierenga 2010]
Names used in Escherichia coli: TIM [Wierenga 2010]; Triosephosphate isomerase [Wierenga 2010]

Protein in Entamoeba histolytica: studied in [Landa 1997, Rodriguez-Romero 2002, Vazquez-Perez 2007]; TPI (O02611) [Tellez 2008, Wierenga 2010]
Substrates and products in Entamoeba histolytica: D-Glyceraldehyde 3-phosphate -> Glycerone phosphate [Landa 1997]; D-glyceraldehyde 3-phosphate <=> dihydroxyacetone phosphate [Wierenga 2010]
Inhibitors (-) in Entamoeba histolytica: methylmethane thiosulfonate (0.6 mM, 2 h, complete loss of activity, dissociates the dimeric enzyme inducing formation of a compact monomeric state) [Rodriguez-Romero 2002]; bromohydroxyacetone phosphate (suicide inhibitor) [Wierenga 2010]; DL-glycidol phosphate (suicide inhibitor) [Wierenga 2010]
Localisation in Entamoeba histolytica: cytosol [Wierenga 2010]
Subunits in Entamoeba histolytica: dimer (X-ray crystallography, only the TIM dimer is fully active) [Wierenga 2010]
pH optimum in Entamoeba histolytica: 8 (optimum is near pH 8.0) [Wierenga 2010]
Thermal stability in Entamoeba histolytica: 50 °C (50 min, no loss of activity) [Landa 1997]
Stability in Entamoeba histolytica: at a concentration of 2 ng/ml or 0.4 ng/ml stable for 24 h [Landa 1997]
Crystal structure in Entamoeba histolytica: crystals are grown at 18°C from hanging drops by mixing 0.005 ml of the enzyme, 5 mg/ml, with 0.005 ml of the reservoir solution, 28% w/v PEG 1500 and 0.001 ml of 30% v/v 1,6-hexanediol [Rodriguez-Romero 2002]
Cloning in Entamoeba histolytica: expression as wild-type enzyme and fusion protein with an N-terminal tail of six histidine residues [Landa 1997]
Renaturation in Entamoeba histolytica: study on unfolding and refolding of enzyme in guanidinium hydrochloride and comparison with enzyme from Saccharomyces cerevisiae. Monomer unfolding is reversible for both enzymes, the dissociation step is reversible in yeast and irreversible in Entamoeba histolytica. Monomer unfolding induced by high pressure in presence of guanidinium hydrochloride is reversible. In the absence of denaturants, pressure would induce monomer unfolding prior to dimer dissociation [Vazquez-Perez 2007]; study on thermal dissociation and unfolding of enzyme and a monomeric variant obtained by chemical derivatization. During wild-type unfolding, sequential transitions corresponding to dimer dissociation into a compact monomeric intermediate followed by unfolding and further aggregation of the intermediate occurr. In the case of the monomeric variant, a single transition, analogous to the second transition of wild-type, is observed. Dimer dissociation is not restricted to localized interface reorganization. Dissociation represents 55% of the total enthalpy change. Subunit assembly is probably best represented by a fly-casting mechanism [Tellez 2008]
Names used in Entamoeba histolytica: TIM [Wierenga 2010]; Triosephosphate isomerase [Wierenga 2010]

Protein in Solanum chacoense: studied in [Dorion 2004]
Substrates and products in Solanum chacoense: D-glyceraldehyde 3-phosphate <=> dihydroxyacetone phosphate (cytoplasmic triosephosphate isomerase may be important in the glycolytic pathway for the supply of C to respiratory and biosynthetic pathways during active growth) [Dorion 2004]
KM in Solanum chacoense: 0.22 mM for D-glyceraldehyde 3-phosphate (plastidic triosephosphate isomerase) [Dorion 2004]; 0.29 mM for D-glyceraldehyde 3-phosphate (cytoplasmic triosephosphate isomerase) [Dorion 2004]
Localisation in Solanum chacoense: cytoplasm (cytoplasmic TPI) [Dorion 2004]; plastid [Dorion 2004]
Source tissue in Solanum chacoense: anther (immature, cytoplasmic triosephosphate isomerase) [Dorion 2004]; leaf (levels of cytoplasmic triosephosphate isomerase protein decrease with tissue age. Expanding leaves have the highest ratio of cytoplasmic triosephosphate isomerase to plastidic triosephosphate isomerase) [Dorion 2004]; cytoplasmic triosephosphate isomerase is barely detectable in immature ovaries, sepals and petals [Dorion 2004]; shoot (gradient of triosephosphate isomerase along the shoot axis with the highest levels in youngest tissues) [Dorion 2004]
pH optimum in Solanum chacoense: 7-8 [Dorion 2004]
Names used in Solanum chacoense: cTPI [Dorion 2004]; cytoplasmic TPI [Dorion 2004]; cytoplasmic triosephosphate isomerase [Dorion 2004]; plastidic TPI [Dorion 2004]; plastidic triosephosphate isomerase [Dorion 2004]; pTPI [Dorion 2004]

Protein in Rhipicephalus microplus: TIM (A8B3A8) [Moraes 2011]
Substrates and products in Rhipicephalus microplus: D-glyceraldehyde 3-phosphate <=> dihydroxyacetone phosphate [Moraes 2011]
Inhibitors (-) in Rhipicephalus microplus: 5,5'-dithio-bis(2-nitrobenzoic acid) (about 50% inhibition at about 0.05 mM) [Moraes 2011]; methyl methanethiosulfonate (about 50% inhibition at about 0.05 mM) [Moraes 2011]
KM in Rhipicephalus microplus: 0.47 mM for D-glyceraldehyde 3-phosphate (in 100 mM triethanolamine, pH 7.4, at 25°C) [Moraes 2011]
Source tissue in Rhipicephalus microplus: embryo [Moraes 2011]
Subunits in Rhipicephalus microplus: homodimer (2 * 27000, SDS-PAGE) [Moraes 2011]; homodimer (2 * 27188, calculated from amino acid sequence) [Moraes 2011]
Molecular weight in Rhipicephalus microplus: 27000 Da (2 * 27000, SDS-PAGE) [Moraes 2011]; 27188 Da (2 * 27188, calculated from amino acid sequence) [Moraes 2011]
pI in Rhipicephalus microplus: 7.7 (calculated from amino acid sequence) [Moraes 2011]
Storage in Rhipicephalus microplus: 4°C, purified recombinant enzyme, 40 days, no loss of activity [Moraes 2011]
Crystal structure in Rhipicephalus microplus: hanging drop vapor diffusion method, using 0.1 M HEPES-Na, pH 7.5, and 1.4 M trisodium citrate dihydrate [Moraes 2011]
Cloning in Rhipicephalus microplus: expressed in Escherichia coli BL21(DE3)pLysS cells [Moraes 2011]
Purification in Rhipicephalus microplus: ammonium sulfate precipitation and Mono-Q column column chromatography [Moraes 2011]
Names used in Rhipicephalus microplus: TIM [Moraes 2011]; Triosephosphate isomerase [Moraes 2011]

Protein in Saccharolobus solfataricus: tpiA (Q97VM8) [Kouril 2013]
Substrates and products in Saccharolobus solfataricus: D-Glyceraldehyde 3-phosphate <=> Glycerone phosphate [Kouril 2013]
Inhibitors (-) in Saccharolobus solfataricus: 3-phospho-D-glycerate [Kouril 2013]; phosphoenolpyruvate [Kouril 2013]
Ki in Saccharolobus solfataricus: 0.4 mM for 3-phospho-D-glycerate (pH 6.5, 70°C) [Kouril 2013]; 0.661 mM for phosphoenolpyruvate (pH 6.5, 70°C) [Kouril 2013]
KM in Saccharolobus solfataricus: 0.245 mM for D-glyceraldehyde 3-phosphate (pH 6.5, 70°C) [Kouril 2013]; 0.812 mM for glycerone phosphate (pH 6.5, 70°C) [Kouril 2013]
Function in Saccharolobus solfataricus: physiological function (gluconeogenic pathway) [Kouril 2013]
Subunits in Saccharolobus solfataricus: x * 25000, SDS-PAGE [Kouril 2013]
Molecular weight in Saccharolobus solfataricus: 25000 Da (SDS-PAGE) [Kouril 2013]
pH optimum in Saccharolobus solfataricus: 6.5 (assay at) [Kouril 2013]
Temperature optimum in Saccharolobus solfataricus: 70 °C (assay at) [Kouril 2013]
Cloning in Saccharolobus solfataricus: expression in Escherichia coli [Kouril 2013]
Names used in Saccharolobus solfataricus: SSO2592 (locus name) [Kouril 2013]; TpI [Kouril 2013]

Protein in Lolium multiflorum: studied in [Del Buono 2009]
Natural substrates and products in Lolium multiflorum: D-Glyceraldehyde 3-phosphate <=> Glycerone phosphate [Del Buono 2009]
Substrates and products in Lolium multiflorum: D-Glyceraldehyde 3-phosphate <=> Glycerone phosphate (TIM is highly specific for the substrates) [Del Buono 2009]
Inhibitors (-) in Lolium multiflorum: Atrazine (a herbicide which interferes with photosynthesis) [Del Buono 2009]; fluorodifen (a herbicide which interferes with photosynthesis) [Del Buono 2009]; GSSG (oxidized glutathione is a strong inhibitor of the enzyme at low concentrations) [Del Buono 2009]
Function in Lolium multiflorum: metabolism (TPIs play a very important role in gluconeogenesis, fatty acid biosynthesis, pentosephosphate pathway) [Del Buono 2009]
Source tissue in Lolium multiflorum: seedling [Del Buono 2009]; shoot [Del Buono 2009]
pH optimum in Lolium multiflorum: 7.5 (assay at) [Del Buono 2009]
Temperature optimum in Lolium multiflorum: 35 °C (assay at) [Del Buono 2009]
Purification in Lolium multiflorum: native enzyme from shoots in a chromatographic process [Del Buono 2009]
Names used in Lolium multiflorum: TpI [Del Buono 2009]; Triosephosphate isomerase [Del Buono 2009]

Protein in Thermococcus onnurineus: tpiA (B6YUE5) [Sharma 2015]
Substrates and products in Thermococcus onnurineus: D-Glyceraldehyde 3-phosphate -> Glycerone phosphate [Sharma 2015]
KM in Thermococcus onnurineus: 0.21 mM for D-glyceraldehyde 3-phosphate (pH 8.0, 90°C) [Sharma 2015]; 1.67 mM for D-glyceraldehyde 3-phosphate (pH 8.0, 25°C) [Sharma 2015]
kcat in Thermococcus onnurineus: 1430000 s-1 for D-glyceraldehyde 3-phosphate (pH 8.0, 25°C) [Sharma 2015]; 25000000 s-1 for D-glyceraldehyde 3-phosphate (pH 8.0, 90°C) [Sharma 2015]
kcat/KM in Thermococcus onnurineus: 857000 mM-1 s-1 for D-glyceraldehyde 3-phosphate (pH 8.0, 25°C) [Sharma 2015]; 120400000 mM-1 s-1 for D-glyceraldehyde 3-phosphate (pH 8.0, 90°C) [Sharma 2015]
Subunits in Thermococcus onnurineus: tetramer (4 * 25000, SDS-PAGE) [Sharma 2015]
Molecular weight in Thermococcus onnurineus: 25000 Da (4 * 25000, SDS-PAGE) [Sharma 2015]
Thermal stability in Thermococcus onnurineus: 90 °C (no structural unfolding at 90°C) [Sharma 2015]
Cloning in Thermococcus onnurineus: expression in Escherichia coli [Sharma 2015]
Names used in Thermococcus onnurineus: TonTIM [Sharma 2015]

Protein in Thermoproteus tenax: tpiA (Q8NKN9) [Walden 2004, Wierenga 2010]
Substrates and products in Thermoproteus tenax: D-glyceraldehyde 3-phosphate <=> dihydroxyacetone phosphate [Wierenga 2010]
Inhibitors (-) in Thermoproteus tenax: bromohydroxyacetone phosphate (suicide inhibitor) [Wierenga 2010]; DL-glycidol phosphate (suicide inhibitor) [Wierenga 2010]
Localisation in Thermoproteus tenax: cytosol [Wierenga 2010]
Subunits in Thermoproteus tenax: in solution the enzyme exhibits an equilibrium between inactive dimers and active tetramers [Walden 2004]; dimer (X-ray crystallography, only the TIM dimer is fully active) [Wierenga 2010]
pH optimum in Thermoproteus tenax: 8 (optimum is near pH 8.0) [Wierenga 2010]
Crystal structure in Thermoproteus tenax: structure of both a hexagonal and an orthorhombic crystal form to resolutions of 2.5 A and 2.3 A. In both crystal forms the enzyme exists as a tetramer of the (betaalpha)8-barrel. Hexagonal crystal form (crystallisation conditions 0.1 M HepesKOH (pH 7.5), 0.8 M sodium potassium phosphate) diffracts to 2.5 A and belongs to spacegroup P6(5)22/P6(1)22 with cell dimensions a = b = 186.9 A, c = 287.8 A, alpha = beta = 90°, gamma = 120°, suggesting two tetramers in the asymmetric unit. Orthorhombic crystals with cell dimensions a = 154.1 A, b = 91.0 A, c = 141.2 A, alpha = beta = gamma = 90° are obtained in 0.1 M sodium acetate (pH 4.6), 0.2 M ammonium sulfate, with PEG4000 at any concentration between 20% and 30% (w/v). Crystals grew within 48 hours at 20°C [Walden 2004]
Names used in Thermoproteus tenax: Triosephosphate isomerase [Walden 2004, Wierenga 2010]; TIM [Wierenga 2010]

Protein in Methanocaldococcus jannaschii: tpiA (Q58923) [Gayathri 2007, Wierenga 2010]
Substrates and products in Methanocaldococcus jannaschii: D-glyceraldehyde 3-phosphate <=> dihydroxyacetone phosphate [Wierenga 2010]
Inhibitors (-) in Methanocaldococcus jannaschii: bromohydroxyacetone phosphate (suicide inhibitor) [Wierenga 2010]; DL-glycidol phosphate (suicide inhibitor) [Wierenga 2010]
Localisation in Methanocaldococcus jannaschii: cytosol [Wierenga 2010]
Subunits in Methanocaldococcus jannaschii: tetramer (X-ray diffraction data) [Gayathri 2007]; dimer (X-ray crystallography, only the TIM dimer is fully active) [Wierenga 2010]
pH optimum in Methanocaldococcus jannaschii: 8 (optimum is near pH 8.0) [Wierenga 2010]
Crystal structure in Methanocaldococcus jannaschii: unliganded enzyme. Complete absence of electron density for the loop 6 residues. Disorder of this loop due to a missing slat bridge between residues at the N-and C-terminal ends of the loop [Gayathri 2007]
Names used in Methanocaldococcus jannaschii: TIM [Wierenga 2010]; Triosephosphate isomerase [Wierenga 2010]

Protein in Spinacia oleracea: studied in [Pichersky 1984, Henze 1994]
Substrates and products in Spinacia oleracea: D-Glyceraldehyde 3-phosphate -> Glycerone phosphate [Pichersky 1984, Henze 1994]
Specific activity in Spinacia oleracea: 400 µmol/min/mg [Henze 1994]
Localisation in Spinacia oleracea: cytosol [Pichersky 1984, Henze 1994]; plastid [Pichersky 1984]; chloroplast [Henze 1994]
Source tissue in Spinacia oleracea: leaf [Henze 1994]
Subunits in Spinacia oleracea: dimer (2 * 27000, SDS-PAGE of denatured cytosolic enzyme) [Pichersky 1984]
Molecular weight in Spinacia oleracea: 27000 Da (2 * 27000, SDS-PAGE of denatured cytosolic enzyme) [Pichersky 1984]

References:
[Tomlinson 1979] Tomlinson, J.D.; Turner, J.F. Pea seed triose phosphate isomerase (1979), Phytochemistry, 18, 1959-1962.
[Pichersky 1984] Pichersky, E.; Gottlieb, L.D. Plant triose phosphate isomerase isozymes. Purification, immunological and structural characterization, and partial amino acid sequence (1984), Plant Physiol., 74, 340-347.
[Kessler 1992] Kessler, H.; Matter, H.; Geyer, A.; Diehl, H.J.; Köck, M.; Kurz, G.; Opperdoes, F.R.; Callens, M.; Wierenga, R.K. Selektive Inhibierung der trypanosomalen Triosephosphat-Isomerase durch ein Thiopeptid (1992), Angew. Chem., 104, 343-345.
[Henze 1994] Henze, K.; Scharrenberger, C.; Kellermann, J.; Martin, W. Chloroplast and cytosolic triosephosphate isomerases from spinach: purification, microsequencing and cDNA cloning of the chloroplast enzyme (1994), Plant Mol. Biol., 26, 1961-1973.
[Kuntz 1992] Kuntz, D.A.; Osowski, R.; Schudok, M.; Wierenga, R.K.; Muller, K.; Kessler, H.; Opperdoes, F.R. Inhibition of triosephosphate isomerase from Trypanosoma brucei wirth cyclic hexapeptides (1992), Eur. J. Biochem., 207, 441-447.
[Landa 1997] Landa, A.; Rojo-Dominguez, A.; Jimenez, L.; Fernandez-Velasco, D.A. Sequencing, expression and properties of triosephosphate isomerase from Entamoeba histolytica (1997), Eur. J. Biochem., 247, 348-355.
[Carza-Ramos 1996] Carza-Ramos, G.; Perez-Montfort, R.; Rojo-Dominguez, A.; de Gomez-Puyou, M.T.; Gomez-Puyou, A. Species-specific inhibition of homologous enzymes by modification of nonconserved amino acids residues. The cysteine residues of triosephosphate isomerase (1996), Eur. J. Biochem., 241, 114-120.
[Alvarez 1998] Alvarez, M.; Zeelen, J.P.; Mainfroid, V.; Rentier-Delrue, F.; Martial, J.A.; Wyns, L.; Wierenga, R.K.; Maes, D. Triose-phosphate isomerase (TIM) of the psychrophilic bacterium Vibrio marinus (1998), J. Biol. Chem., 273, 2199-2206.
[Alvarez 1999] Alvarez, M.; Wouters, J.; Maes, D.; Mainfroid, V.; Rentier-Delrue, F.; Wyns, L.; Depiereux, E.; Martial, J.A. Lys13 plays a crucial role in the functional adaptation of the thermophilic triose-phosphate isomerase from Bacillus stearothermophilus to high temperatures (1999), J. Biol. Chem., 274, 19181-19187.
[Rodriguez-Romero 2002] Rodriguez-Romero, A.; Hernandez-Santoyo, A.; del Pozo Yauner, L.; Kornhauser, A.; Fernandez-Velasco, D.A. Structure and inactivation of triosephosphate isomerase from Entamoeba histolytica (2002), J. Mol. Biol., 322, 669-675.
[Maes 1999] Maes, D.; Zeelen, J.P.; Thanki, N.; Beaucamp, N.; Alvarez, M.; Thi, M.H.; Backmann, J.; Martial, J.A.; Wyns, L.; Jaenicke, R.; Wierenga, R.K. The crystal structure of triosephosphate isomerase (TIM) from Thermotoga maritima: a comparative thermostability structural analysis of ten different TIM structures (1999), Proteins Struct. Funct. Genet., 37, 441-453.
[Walden 2004] Walden, H.; Taylor, G.L.; Lorentzen, E.; Pohl, E.; Lilie, H.; Schramm, A.; Knura, T.; Stubbe, K.; Tjaden, B.; Hensel, R. Structure and function of a regulated archaeal triosephosphate isomerase adapted to high temperature (2004), J. Mol. Biol., 342, 861-875.
[Anderson 2005] Anderson, L.E.; Gatla, N.; Carol, A.A. Enzyme co-localization in pea leaf chloroplasts: glyceraldehyde-3-P dehydrogenase, triose-P isomerase, aldolase and sedoheptulose bisphosphatase (2005), Photosynth. Res., 83, 317-328.
[Dorion 2004] Dorion, S.; Parveen; Jeukens, J.; Matton, D.P.; Rivoal, J. Cloning and characterization of a cytosolic isoform of triosephosphate isomerase developmentally regulated in potato leaves (2004), Plant Sci., 168, 183-194.
[Gayathri 2007] Gayathri, P.; Banerjee, M.; Vijayalakshmi, A.; Azeez, S.; Balaram, H.; Balaram, P.; Murthy, M.R. Structure of triosephosphate isomerase (TIM) from Methanocaldococcus jannaschii (2007), Acta Crystallogr. Sect. D, 63, 206-220.
[Vazquez-Perez 2007] Vazquez-Perez, A.R.; Fernandez-Velasco, D.A. Pressure and denaturants in the unfolding of triosephosphate isomerase: the monomeric intermediates of the enzymes from Saccharomyces cerevisiae and Entamoeba histolytica (2007), Biochemistry, 46, 8624-8633.
[Tellez 2008] Tellez, L.A.; Blancas-Mejia, L.M.; Carrillo-Nava, E.; Mendoza-Hernandez, G.; Cisneros, D.A.; Fernandez-Velasco, D.A. Thermal unfolding of triosephosphate isomerase from Entamoeba histolytica: dimer dissociation leads to extensive unfolding (2008), Biochemistry, 47, 11665-11673.
[Sleutel 2008] Sleutel, M.; Vanhee, C.; Van de Weerdt, C.; Decanniere, K.; Maes, D.; Wyns, L.; Willaert, R. The role of surface diffusion in the growth mechanism of triosephosphate isomerase crystals (2008), Cryst. Growth Des., 8, 1173-1180.
[Knobeloch 2010] Knobeloch, D.; Schmidt, A.; Scheerer, P.; Krauss, N.; Wessner, H.; Scholz, C.h.; Kuettner, G.; von Rintelen, T.; Wessel, A.; Hoehne, W. A coleopteran triosephosphate isomerase: X-ray structure and phylogenetic impact of insect sequences (2010), Insect Mol. Biol., 19, 35-48.
[Del Buono 2009] Del Buono, D.; Prinsi, B.; Espen, L.; Scarponi, L. Triosephosphate isomerases in Italian ryegrass (Lolium multiflorum): characterization and susceptibility to herbicides (2009), J. Agric. Food Chem., 57, 7924-7930.
[Kumar 2011] Kumar, K.; Bhargava, P.; Roy, U. In Vitro Refolding of Triosephosphate Isomerase from L. donovani (2011), Appl. Biochem. Biotechnol., 164, 1207-1214.
[Wierenga 2010] Wierenga, R.K.; Kapetaniou, E.G.; Venkatesan, R. Triosephosphate isomerase: a highly evolved biocatalyst (2010), Cell. Mol. Life Sci., 67, 3961-3982.
[Moraes 2011] Moraes, J.; Arreola, R.; Cabrera, N.; Saramago, L.; Freitas, D.; Masuda, A.; da Silva Vaz, I.; Tuena de Gomez-Puyou, M.; Perez-Montfort, R.; Gomez-Puyou, A.; Logullo, C. Structural and biochemical characterization of a recombinant triosephosphate isomerase from Rhipicephalus (Boophilus) microplus (2011), Insect Biochem. Mol. Biol., 41, 400-409.
[Kouril 2013] Kouril, T.; Esser, D.; Kort J.; Westerhoff, H.V.; Siebers, B.; Snoep, J.L. Intermediate instability at high temperature leads to low pathway efficiency for an in vitro reconstituted system of gluconeogenesis in Sulfolobus solfataricus (2013), FEBS J., 280, 4666-4680.
[Kumar 2012] Kumar, K.; Bhargava, P.; Roy, U. Cloning, overexpression and characterization of Leishmania donovani triosephosphate isomerase (2012), Exp. Parasitol., 130, 430-436.
[Zaffagnini 2014] Zaffagnini, M.; Michelet, L.; Sciabolini, C.; Di Giacinto, N.; Morisse, S.; Marchand, C.H.; Trost, P.; Fermani, S.; Lemaire, S.D. High-resolution crystal structure and redox properties of chloroplastic triosephosphate isomerase from Chlamydomonas reinhardtii (2014), Mol. Plant, 7, 101-120.
[Sharma 2015] Sharma, P.; Guptasarma, P. Super-perfect enzymes: Structural stabilities and activities of recombinant triose phosphate isomerases from Pyrococcus furiosus and Thermococcus onnurineus produced in Escherichia coli (2015), Biochem. Biophys. Res. Commun., 460, 753-758.